Pathway figure: Production of IL-1B and its transduction signaling pathway
Paper: IL-1β-mediated inflammatory responses in intervertebral disc degeneration: Mechanisms, signaling pathways, and therapeutic potential. Hongtao Li, et al. Heliyon. 2023 Sep;9(9):e19951. PMC10559578, F2
Automatic matches of the figure's words to Homo sapiens gene names (unchecked): TXNIP, GSDMD, NLRP3, TAB2, MYD88, IRAK4, IRAK1, TRAF6

Caption: The production of IL-1β and its transduction signaling pathway. Initially, IL-1β is synthesized as proIL-1β. Next, it is cleaved by caspase-1 into mIL-1β (active form) via the NLRP3 inflammasome, composed of NLRP3 sensor, ASC protein, and Procaspase-1. The mIL-1β can bind to IL-1RI, and IL-1RI then recruits IL-1RAcP as its co-receptor. The established mIL-1β/IL-1RI/IL-1RAcP complexes interact with adapter molecules, such as MyD88, IRAK4, IRAK1, and TRAF6. Subsequently, the activated TRAF6 triggers the transcription of target genes by activating the TAK1/TAB2/NF-κB, MAPK/c-JNK/AP-1, MAPK/ERK/NF-κB, and MAPK/p38 pathways. ASC, adaptor protein apoptosis-associated speck-like protein; AP-1, activator protein-1; DAMP, damage-associated molecular pattern; ERK, extracellular regulated protein kinases; GSDMD, Gasdermin D; IL-1RAcP, interleukin-1 receptor accessory protein; IL-1RI, IL-1 receptor type I; IRAK4, IL-1R-associated kinase 4; JNK, c-Jun N-terminal kinase; MAPK, mitogen-activated protein kinase; MyD88, myeloid differentiation factor 88; NLRP3, NOD-like receptor thermal protein domain associated protein 3; NF-κB, nuclear factor kappa-B; TIR, toll-like/IL-1 receptor; TRAF6, TNF receptor-associated factor 6; TAK1, transforming growth factor-beta-activated kinase 1; TAB2; TAK1-binding protein 2, PAMP, pathogen-associated molecular pattern; TXNIP; thioredoxin interacting protein; ROS, reactive oxygen species.
